Pathway: geranyl diphosphate biosynthesis
Organism: Panax ginseng (Korean ginseng)

Class: Isoprenoid biosynthesis

Sub-pathway: geranyl diphosphate from dimethylallyl diphosphate and isopentenyl diphosphate
Step 1 of 1: Farnesyl pyrophosphate synthase, gene FPS, UniProt Q4JHN6, EC 2.5.1.10, 2.5.1.1
  isopentenyl diphosphate + dimethylallyl diphosphate = (2E)-geranyl diphosphate + diphosphate [RHEA:22408]
  isopentenyl diphosphate + (2E)-geranyl diphosphate = (2E,6E)-farnesyl diphosphate + diphosphate [RHEA:19361]
  Cofactors: Mg(2+)
  Regulation: Stimulated by methyl jasmonate (MeJA).
  Location: Cytoplasm
  Evidence for the pathway: by similarity
